REL: innate immunity interactions
Curated in InnateDB. Organism: Homo sapiens.

REL physically associates with TNF promoter (physical association; TNF DNA). chromatin immunoprecipitation assay, macrophage, spleen, PMID 23195252
RELA physically associates with REL (physical association). anti bait coimmunoprecipitation, macrophage, spleen, PMID 23195252